Nucleate erythrocyte development enabled by ddx41 Drer
GO-CAM causal activity model. Organism: Danio rerio.

Activities:
1. activity of ddx41 [mutant phenotype: PMID 33763998]
   is causally upstream of or within nucleate erythrocyte development [mutant phenotype: PMID 33763998]
Other statements:
- ddx41
- molecular_function
- nucleate erythrocyte development

Gene products: ddx41